PDS5A: innate immunity interactions
Curated in InnateDB. Organism: Homo sapiens.

- EEB physically associates with PDS5A (physical association). anti bait coimmunoprecipitation, epithelial cell, prostate gland, PMID 24457600